succinate:ubiquinone oxidoreductase
KEGG reaction R13223

## Equation
Ubiquinone + Succinate <=> Ubiquinol + Fumarate

## Compounds
Succinate (C00042, C4H6O4)
Fumarate (C00122, C4H4O4)
Ubiquinol (C00390, C14H20O4(C5H8)n)
Ubiquinone (C00399, C14H18O4(C5H8)n)

## Substrate-product pairs
Succinate / Fumarate (RC00045)

## Pathways
Metabolic pathways (map01100)

## Modules
Succinate dehydrogenase (ubiquinone) (M00148)

## Enzymes
1.3.5.5 15-cis-phytoene desaturase (EC 1.3.5.1)

## Orthologs
succinate dehydrogenase (ubiquinone) flavoprotein subunit (SDHA, SDH1, K00234): human SDHA; budding yeast SDH9, SDH1; Arabidopsis SDH1-2, SDH1-1
succinate dehydrogenase (ubiquinone) iron-sulfur subunit (SDHB, SDH2, K00235): human SDHB; budding yeast SDH2; Arabidopsis SDH2-1, SDH2-2, SDH2-3
